Relations of Homo sapiens PPP2R5A in Comparative Toxicogenomics Database, through Pathway Commons
Pathway Commons computed the links between genes from records about chemicals. Many just mean that two genes share a chemical or a treatment in the cited papers.

PPP2R5A controls expression of CTNNB1 [PMID 30567741]; CYP2E1 [PMID 30567741].
PPP2R5A has its expression controlled by NOG [PMID 27188386].
PPP2R5A has its state changed by AQP7 [PMID 11972053, 32406909]; AQP9 [PMID 11972053, 19341753, 32406909]; AS3MT [PMID 28537708, 32406909]; CTSL [PMID 23968587, 32406909]; CYP1A1 [PMID 30567741, 32198085]; CYP1A2 [PMID 12401345, 15155557, 17097115, 19135037, 21915887, 23850985 and 7 more]; GSTO1 [PMID 16930657, 32406909]; PNP [PMID 12928150, 19248796, 32406909]; SLCO1B1 [PMID 16479312, 32406909].
PPP2R5A is affected by 17beta-estradiol [PMID 31614463]; Arsenic Trioxide [PMID 20458559]; Bisphenol B [PMID 34186270]; Copper [PMID 30911355]; FR900359 [PMID 37730182]; Resveratrol [PMID 18089832]; aflatoxin B1 [PMID 27153756]; all-trans-retinoic acid [PMID 23724009, 33167477]; arsenite(3-) [PMID 32406909]; atrazine [PMID 22378314]; benzo[a]pyrene [PMID 27901495, 30157460]; calcitriol [PMID 16002434]; carbamazepine [PMID 24752500]; chelator [PMID 30911355]; diclofenac [PMID 24752500]; dicrotophos [PMID 28302478]; dorsomorphin [PMID 27188386]; doxorubicin [PMID 29803840]; lead(0) [PMID 28903495]; melphalan [PMID 22363485]; methylmercury chloride [PMID 23179753]; paracetamol [PMID 30567741]; rotenone [PMID 33512557]; sunitinib [PMID 31533062]; urethane [PMID 28818685].
PPP2R5A is affected by valproic acid [PMID 19101580, 23179753, 24383497, 24935251, 26272509, 27188386 and 1 more].
PPP2R5A is in a complex with CTNNB1 [PMID 11818547]; G3BP1.